MNXR185526: reaction in the MetaNetX namespace

Reaction: 1-aci-nitro-2-(4-hydroxyphenyl)ethane (MNXM1107170) + Flavin (MNXM729101) + H2O (WATER) = (E)-4-hydroxyphenylacetaldehyde oxime (MNXM725973) + Reduced flavin (MNXM728242) + O2 (MNXM735438)
Not balanced or not checked.
Compounds:
- 1-aci-nitro-2-(4-hydroxyphenyl)ethane (MNXM1107170; seedM:cpd36001), C8H9NO3, charge 0, SMILES O=[N+]([O-])CCC1=CC=C(O)C=C1
- Flavin (MNXM729101; seedM:cpd11630), C12H9N4O2*, charge 0, SMILES [*]N1C2=CC(C)=C(C)C=C2N=C2C(=O)NC(=O)N=C21
- H2O (WATER; mnx:WATER), H2O, charge 0, SMILES [H]O[H]
- (E)-4-hydroxyphenylacetaldehyde oxime (MNXM725973; chebi:15666), C8H9NO2, charge 0, SMILES O/N=C/CC1=CC=C(O)C=C1
- Reduced flavin (MNXM728242; seedM:cpd21035), C12H11N4O2*, charge 0, SMILES [*]N1C2=CC(C)=C(C)C=C2NC2C(=O)NC(=O)N=C21
- O2 (MNXM735438; chebi:15379), O2, charge 0, SMILES O=O

The same reaction in each source database:
- ModelSEED rxn44086: O2 + (E)-4-Hydroxyphenylacetaldehyde-oxime + Reduced flavin = H2O + 2 H+ + Flavin + 1-aci-nitro-2-(4-hydroxyphenyl)ethane
